Organism: Homo sapiens

Regulation collected from pathway and interaction resources:
Binding partners, no direction known: MS4A3 [HuRI, IntAct; PMID 32296183]

Intercellular roles and location: cell surface, intracellular, receptor, transmembrane, transporter

Target: SLC22A14
Identifier: Q9Y267
Protein name: Solute carrier family 22 member 14